SynGO synapse annotation of ASIC1
GO-CAM causal activity model. Organism: Homo sapiens.
Rationale: Figure 2: confocal imaging of overexpressed human HA-tagged ASIC1a showed surface-expressed-ASIC1 at the postsynaptic density of cultured cortical neurons in close proximity to PSD95 (DLG4) and GluN1 (GRIN1). "Under non-permeabilized conditions, the HA labeling was clustered on the PM of somata, dendritic shafts, and spines (Fig. 2A), but not axons (Fig. 2A), consistent with the distribution of total hASIC1a (Fig. S1C and D). ... Interestingly, by co-immunostaining with the excitatory post-synaptic markers PSD-95 and the NMDA receptor subunit GluN1 (Fig. 2B and C), we found that the surface hASIC1a clusters in spine heads were closely adjacent to or partially co-localized with PSD-95 or GluN1 puncta (Fig. 2D and E). ... These observations indicate that hASIC1a is present at the surface of excitatory synapses, closely associated with the post-synaptic density region, in line with its role in excitatory synaptic function." Based on the known transmembrane topology of this protein, "integral component of ... membrane" term was selected.. Experimental description: plasmids; "cDNA of human ASIC1a was cloned into the pEGFP-C3 vector (Clontech) or the pcDNA3 vector. For the GFP-hASIC1a plasmid, GFP was linked at the N-terminus of human ASIC1a. For the hASIC1a-HA plasmid, the hemagglutinin (HA) epitope (YPYDVPDYA) of influenza virus was inserted in the extracellular loop of hASIC1a: one or two copies between residues Phe147 and Lys148 [57, 58], or one copy between Asp298 and Leu299. For the hASIC1a-298pHluorin299 plasmid, the HA tag between Asp298 and Leu299 was replaced by the pH-sensitive GFP variant pHluorin." antibody for western blotting: ASIC1a (1:500, sc-13905, Santa Cruz) note that in uniprot, ASIC1a is isoform 2; P78348-2

Annotated activities:
1. activity of ASIC1 [PMID 32996060]
   occurs in: postsynaptic density membrane (part of glutamatergic synapse (part of cerebral cortex)) [PMID 32996060]

Gene products: ASIC1